Organism: Homo sapiens
Source: DisGeNet, disease

Members (8):
- AHR, BMP7, COL2A1, CXCL2, CYP19A1, PTH, PTHLH, TNFRSF11B

Category: Bone Resorption